Caption: Perturbation of thyroid hormone (TH)-dependent amphibian metamorphosis by xenobiotic and abiotic exposures. Chemical and/or environmental factors can disrupt TH action at multiple points along this pathway (red arrows), although little is known about the specific mechanism of action for many factors. Due to its absolute reliance on proper TH signaling, metamorphic endpoints can be used to reveal the TH-disrupting capabilities of these factors. However, a more complete understanding of endocrine disruption and insight into modes of action can be achieved through the use of advanced techniques to assess alterations in the transcriptome, proteome, metabolome, and epigenome within metamorphosing tadpoles. CRF, corticotropin releasing factor; TSH, thyroid stimulating hormone; TR, TH receptor; PTU, propylthiouracil; ETU, Ethylenethiourea; TBBPA, Tetrabromobisphenol A; PBDE, polybrominated diphenyl ethers; PCB, polychlorinated bisphenols; BPA, bisphenol A; NA & PAHs, napthenic acid and polycyclic aromatic hydrocarbons; WWE, wastewater effluent; UVBR, ultraviolet B radiation.
Paper: Contaminant and Environmental Influences on Thyroid Hormone Action in Amphibian Metamorphosis. Anita A. Thambirajah, et al. Front Endocrinol (Lausanne). 2019;10:276. PMC6530347, F3
Pathway figure: Perturbation of thyroid hormone (TH)-dependent amphibian metamorphosis by xenobiotic and abiotic exposures
